Pathway figure: Apoptosis, inflammation and endoplasmic reticulum (ER) stress regulated by the caspase family
Paper: Crosstalk of the Caspase Family and Mammalian Target of Rapamycin Signaling. Junfang Yan, et al. Int J Mol Sci. 2021 Jan;22(2):817. PMC7830632, F1
Automatic matches of the figure's words to Homo sapiens gene names (unchecked): FAS, BAX, AIM2, TMEM214, BID
Automatic matches of the figure's words to Mus musculus gene names (unchecked): Fas, Bax, Aim2, Tmem214, Bid

Caption: Apoptosis, inflammation and endoplasmic reticulum (ER) stress regulated by the caspase family. Stress stimulation such as DNA damage can trigger intrinsic apoptosis, in which releasing cytochrome c activates the complex of apoptosis-activating factor 1 (Apaf-1) and caspase-9, initiating the auto-activation of caspase-9. The binding of cell surface death ligand and receptors induces extrinsic apoptosis, and caspase-8 or caspase-10 are the initiator caspases. Caspase-3, -6 and -7 execute apoptosis effector of both apoptosis pathways to catalyze a variety of key cellular substrates. Death stimulations restrain anti-apoptotic members of the Bcl-2 subfamily through the pro-apoptotic factors BH3 subfamily and then activate the pro-apoptotic factors Bax subfamily, functioning as the co-factor of caspases. The central member of the caspases in response to the inflammation is caspase-1. Inflammasome sensors (The nucleotide-binding domain and leucine-rich repeat containing (NLR) family, the HIN200 family member absent in melanoma 2 (AIM2) and the TRIM family member Pyrin) identify the inflammatory irritants such as pathogens and activate caspase-1 by forming a complex with the adaptor protein apoptosis associated speck like protein containing a CARD (ASC) and caspase-1 to promote the maturation and secretion of IL-1β and IL-18 in the canonical inflammasome pathway. Caspase-4, -5 and -11 respond to lipopolysaccharide arising from Gram-negative bacterial infection with the non-canonical inflammasome pathway. Finally, severe inflammations lead to apoptosis. ER stress response is mediated by caspase-4, -5, -8 and -12 with different mechanisms to induce inflammation and apoptosis. Inositol-requiring enzyme 1 (IRE1α) and PKR-like ER kinase (PERK) are the transmembrane sensors of ER. The Human transmembrane protein 214 (TMEM214) locates at the upstream of caspase-4.
